Summary of major interactions and consequences of alterations on mitochondrial activity on photosynthesis
Targeting Mitochondrial Metabolism and Machinery as a Means to Enhance Photosynthesis. Adriano Nunes-Nesi, et al. Plant Physiol. 2011 Jan;155(1):101-107. PMC3075771, Figure 1

Summary of major interactions and consequences of alterations on mitochondrial activity on photosynthesis. Plants obtain the energy they require for growth from ATP produced through mitochondrial respiration and photosynthesis. The export of excess NAD(P)H through the “malate valve” will allow the production of ATP during both photosynthesis and oxidative phosphorylation. The ATP is also needed for the conversion of triose phosphate to Suc. Additionally, the malate (and fumarate) produced by the TCA cycle is transported to the vacuole, where it is stored. By a yet unclear mechanism, the mitochondrial function triggers stomatal movement by controlling organic acid levels in both the vacuole and the apoplast, leading to a relative control of carbon dioxide assimilation. It is also hypothesized that an increased activity of l-galactono-1,4-lactone dehydrogenase, which catalyzes the conversion of l-galactono-1,4-lactone to ascorbate and is coupled to the mitochondrial electron transport chain, leads to an up-regulation of photosynthesis by an unclear mechanism involving the modulation of gene expression in both cytosol and chloroplast, redox regulation, or merely efficient removal of photosynthate to support growth requirements. The dotted arrow represents an unknown mechanism. AOX, Alternative oxidase; e-, electron; GalDH, l-galactono-1,4-lactone dehydrogenase; GL, l-galactono-1,4-lactone; OAA, oxaloacetic acid; Pyr, pyruvate; 1, dicarboxylate transporter; I, II, III, and IV, cytochrome pathway complex of the mitochondrial electron transport chain.

Automatic matches of the figure's words to Homo sapiens gene names (unchecked): TNFSF14
